# conserved hypothetical protein (PA1857); also called yedI

Organism: Pseudomonas aeruginosa PAO1
Location: Cytoplasmic Membrane